Compound: dTDP-acarviose-7-phosphate
KEGG compound C21208

[Properties]
* Formula: C23H38N3O21P3
* Exact mass: 785.1211
* Mol weight: 785.48

[Reactions]
* NDP-1-epi-valienol 7-phosphate + dTDP-4-amino-4,6-dideoxy-D-glucose <=> dTDP-acarviose-7-phosphate (R11247, EC 2.4.-.-)
* dTDP-acarviose-7-phosphate <=> Acarbose 7IV-phosphate (R11248)

[Pathways]
* Acarbose and validamycin biosynthesis (map00525)
* Metabolic pathways (map01100)
* Biosynthesis of secondary metabolites (map01110)

[Modules]
* Acarbose biosynthesis, sedoheptulopyranose-7P => acarbose (M00814)

[Cross-references]
* PubChem: 315431323
